D-glycero-D-manno-heptose 7-phosphate biosynthesis in Escherichia coli O127:H6 (strain E2348/69 / EPEC)

Class: Carbohydrate biosynthesis

Sub-pathway: D-glycero-alpha-D-manno-heptose 7-phosphate and D-glycero-beta-D-manno-heptose 7-phosphate from sedoheptulose 7-phosphate
Step 1 of 1: Phosphoheptose isomerase, gene gmhA (E2348C_0219), UniProt B7UJB5, EC 5.3.1.28
  2 D-sedoheptulose 7-phosphate = D-glycero-alpha-D-manno-heptose 7-phosphate + D-glycero-beta-D-manno-heptose 7-phosphate [RHEA:27489]
  Cofactors: Zn(2+)
  Location: Cytoplasm
  Function: Catalyzes the isomerization of sedoheptulose 7-phosphate in D-glycero-D-manno-heptose 7-phosphate.
  Evidence for the pathway: by sequence model
